Cholesterol, LDL
Danio rerio, Comparative Toxicogenomics Database, MeSH D008078

Effects on cell and tissue processes:
- [triptolide affects cholesterol metabolic process] which results in increased abundance of Cholesterol, LDL (PMID 31321794)
- [2-amino-3-methylimidazo(4,5-f)quinoline affects lipid metabolic process] which results in increased abundance of Cholesterol, LDL, in Liver (PMID 34563632)
